AKAP9 (A kinase (PRKA) anchor protein (yotiao) 9)
Signalling relations curated in SPIKE. Organism: Homo sapiens.

- Upstream: ATM regulates (effect not stated) AKAP9 by phosphorylation [Matsuoka 2007, PMID 17525332]
- Interacts with: ACTR3B (Y2H) [PMID 17145710]; ANGPTL4 (IP) [PMID 17353931]; ELF3 (Y2H) [PMID 17145710, 17353931]; PUF60 (IP) [PMID 17353931]; SMYD2 (Y2H) [PMID 17145710, 17353931]; TNIK (Y2H) [PMID 17145710]; CDC5L (Y2H) [PMID 17043677, 17145710]; PSTPIP1 (Y2H) [PMID 17145710, 17353931]; DISC1 (Y2H) [PMID 17043677, 17145710]